C8x-C8y:*-S4a:C8x+C8y-C8x+C8y
KEGG reaction class RC01913 (atom-type changes at the reaction centre, the different atoms and the matched atoms)

Substrate-product pairs
2-Hydroxybiphenyl / 2'-Hydroxybiphenyl-2-sulfinate

Reactions
2'-Hydroxybiphenyl-2-sulfinate + H2O <=> 2-Hydroxybiphenyl + Sulfite (R07311)
